STEAP3-AS1 (Homo sapiens): relations recorded in Comparative Toxicogenomics Database

STEAP3-AS1 is affected by sodium arsenite [PMID 34032870].